A drug

Properties:
Component: Adapalene, Benzoyl peroxide, (Clindamycin phosphate | Clindamycin phosphate hydrate | Clindamycin hydrochloride)

Efficacy:
Anti-acne

Diseases:
Acne vulgaris

Name of this drug: Adapalene, benzoyl peroxide and clindamycin
KEGG drug D12969
Also called: cabtreo (TN)

Products:
CABTREO (Bausch Health US LLC)

Classification:
USP drug classification > Dermatological Agents > Acne and Rosacea Agents > Acne and Rosacea Agents, Combinations > Adapalene/ Benzoyl Peroxide/ Clindamycin Phosphate

Comment:
Product: D12969<US>

Cross-references:
PubChem: 503268989
